Reaction: (3R)-3-isopropenyl-6-oxoheptanoate + NADP(+) + H2O = (1S,4R)-1-hydroxylimonen-2-one + O2 + NADPH
Mass and charge balanced.
Compounds:
- (3R)-3-isopropenyl-6-oxoheptanoate (MNXM3124; chebi:29001), C10H15O3, charge -1, SMILES C=C(C)[C@H](CCC(C)=O)CC(=O)[O-]
- NADP(+) (MNXM5; chebi:58349), C21H25N7O17P3, charge -3, SMILES NC(=O)C1=CC=C[N+]([C@@H]2O[C@H](COP(=O)([O-])OP(=O)([O-])OC[C@H]3O[C@@H](N4C=NC5=C4N=CN=C5N)[C@H](OP(=O)([O-])[O-])[C@@H]3O)[C@@H](O)[C@H]2O)=C1
- H2O (WATER; mnx:WATER), H2O, charge 0, SMILES [H]O[H]
- (1S,4R)-1-hydroxylimonen-2-one (MNXM733087; chebi:38249), C10H16O2, charge 0, SMILES C=C(C)[C@@H]1CC[C@](C)(O)C(=O)C1
- O2 (MNXM735438; chebi:15379), O2, charge 0, SMILES O=O
- NADPH (MNXM738702; chebi:57783), C21H26N7O17P3, charge -4, SMILES NC(=O)C1=CN([C@@H]2O[C@H](COP(=O)([O-])OP(=O)([O-])OC[C@H]3O[C@@H](N4C=NC5=C4N=CN=C5N)[C@H](OP(=O)([O-])[O-])[C@@H]3O)[C@@H](O)[C@H]2O)C=CC1

The same reaction in each source database:
- MetaCyc: (1S,4R)-1-hydroxymenth-8-en-2-one + dioxygen + NADPH => (3R)-3-isopropenyl-6-oxoheptanoate + H2O + NADP+
- Rhea: (1S,4R)-1-hydroxylimonen-2-one + NADPH + O2 = (3R)-3-isopropenyl-6-oxoheptanoate + NADP(+) + H2O
- ModelSEED: NADPH + O2 + (1S,4R)-1-Hydroxy-2-oxolimonene = H2O + NADP + (3R)-3-Isopropenyl-6-oxoheptanoate

Names: (1S,4R)-1-hydroxymenth-8-en-2-one,NADPH:oxygen oxidoreductase; (1S,4R)-1-hydroxy-2-oxolimonene, NADPH:oxygen oxidoreductase; R06400; monocyclic monoterpene ketone monooxygenase
EC numbers: 1.14.13.105 (monocyclic monoterpene ketone monooxygenase)
Source identifiers: MetaCyc RXN-15255, Rhea 55012, ModelSEED rxn04266
MetaNetX MNXR119243
